MNXR132417: thermolysin

Reaction: Benzyloxycarbonyl-Gly-Pro-Leu-Gly (MNXM167213) + H2O (WATER) = Z-Gly-Pro (MNXM63707) + Leu-Gly (MNXM727717)
Not balanced or not checked.
Compounds:
- Benzyloxycarbonyl-Gly-Pro-Leu-Gly (MNXM167213; sabiorkM:29561)
- H2O (WATER; mnx:WATER), H2O, charge 0, SMILES [H]O[H]
- Z-Gly-Pro (MNXM63707; chebi:10096), C15H18N2O5, charge 0, SMILES O=C(NCC(=O)N1CCC[C@H]1C(=O)O)OCC1=CC=CC=C1
- Leu-Gly (MNXM727717; chebi:74534), C8H16N2O3, charge 0, SMILES CC(C)C[C@H](N)C(=O)NCC(=O)O
EC numbers: 3.4.24.27 (thermolysin)

The same reaction in each source database:
- SABIO-RK 13874: H2O + Benzyloxycarbonyl-Gly-Pro-Leu-Gly = Z-Gly-Pro + L-Leucylglycine
